MNXR153371: reaction in the MetaNetX namespace

Reaction: glyceraldehyde 3-phosphate (MNXM1372044) + 3,7-dideoxy-D-threo-hepto-2-amino-6-ulosonate (MNXM6780) = L-aspartate 4-semialdehyde (MNXM361) + 6-deoxy-5-ketomannitol 1-phosphate (MNXM6948)
Not balanced or not checked.
Compounds:
- glyceraldehyde 3-phosphate (MNXM1372044; chebi:17138), C3H7O6P, charge 0, SMILES O=CC(O)COP(=O)(O)O
- 3,7-dideoxy-D-threo-hepto-2-amino-6-ulosonate (MNXM6780; biggM:dohau)
- L-aspartate 4-semialdehyde (MNXM361; chebi:537519), C4H7NO3, charge 0, SMILES [NH3+][C@@H](CC=O)C(=O)[O-]
- 6-deoxy-5-ketomannitol 1-phosphate (MNXM6948; biggM:dkmp)

The same reaction in each source database:
- BiGG DKMPASPL: Glyceraldehyde 3-phosphate + 3,7-dideoxy-D-threo-hepto-2-amino-6-ulosonate = L-Aspartate 4-semialdehyde + 6-deoxy-5-ketomannitol 1-phosphate
